A compound

Properties
* Formula: C11H10O5
* Exact mass: 222.0528
* Mol weight: 222.19

Reactions
* ATP + this compound + CoA <=> AMP + Diphosphate + 2-Succinylbenzoyl-CoA (R04030, EC 6.2.1.26)
* this compound + H2O <=> (1R,6R)-6-Hydroxy-2-succinylcyclohexa-2,4-diene-1-carboxylate (R04031, EC 4.2.1.113)
* this compound <=> Spirodilactone + H2O (R05454)

Pathways
* Ubiquinone and other terpenoid-quinone biosynthesis (map00130)
* Metabolic pathways (map01100)
* Biosynthesis of secondary metabolites (map01110)
* Biosynthesis of cofactors (map01240)

Modules
* Menaquinone biosynthesis, chorismate (+ polyprenyl-PP) => menaquinol (M00116)
* Phylloquinone biosynthesis, chorismate (+ phytyl-PP) => phylloquinol (M00932)

This compound is 2-Succinylbenzoate.
KEGG compound C02730
Also called: o-Succinylbenzoate; Succinylbenzoate

Cross-references
* PubChem: 5692
* ChEBI: 18325 44788
* KNApSAcK: C00000743
* PDB-CCD: OSB[PDBj]
* J-GLOBAL: J387.833C
